Progranulin deficiency induces overactivation of WNT5A expression via TNFA/NFKB pathway in peripheral cells from frontotemporal dementia-linked granulin mutation carriers
Progranulin deficiency induces overactivation of WNT5A expression via TNF-α/NF-κB pathway in peripheral cells from frontotemporal dementia-linked granulin mutation carriers. Carolina Alquézar, et al. J Psychiatry Neurosci. 2016 Jul;41(4):225-239. PMC4915932, Fig. 8

Diagram summarizing the progranulin (PGRN) deficiency-related nuclear factor (NF)-κB activation and WNT5A expression; PGRN deficiency favours tumour necrosis factor (TNF)-α/NF-κB signalling that results in the increase of WNT5A expression and signalling. The WNT5A-induced stimulation of CDK6 activity is responsible for the enhanced proliferation of PGRN-deficient lymphoblasts and amplifies the NF-κB-mediated activation of WNT5A transcription through the p65 NF-κB subunit phosphorylation.
